# Uridine 5'-monophosphate synthase (PYRE-F, UniProt Q42586)

Organism: Arabidopsis thaliana
EC: 2.4.2.10, 4.1.1.23

## Reactions catalysed
Orotate + Phosphoribosyl pyrophosphate <=> Pyrophosphate + Orotidine 5'-phosphate
Orotidine 5'-phosphate => Uridine 5'-monophosphate + Carbon dioxide